MNXR170275: reaction in the MetaNetX namespace

Reaction: H(+) + acetate + 1-octadecanoyl-sn-glycero-3-phosphocholine = 1-octadecanoyl-2-acetyl-sn-glycero-3-phosphocholine + H2O
Mass and charge balanced.

The same reaction in each source database:
- Rhea 54408: 1-octadecanoyl-2-acetyl-sn-glycero-3-phosphocholine + H2O = 1-octadecanoyl-sn-glycero-3-phosphocholine + acetate + H(+)
